Phosphatidylethanolamine Biosynthesis PE(9D3/9M5) (SMP0030357, PW031239)

Organism: Homo sapiens
Category: Metabolite Pathway / Metabolic

Description:
Phosphatidylethanolamines (PE) are a class of phospholipids that incorporate a phosphoric acid headgroup into a diacylglycerol backbone. They are the second most abundant phospholipid in eukaryotic cell membranes, and contrary to phosphatidylcholine, it is concentrated with phosphatidylserine in the cell membrane's inner leaflet. In Homo sapiens, there exist two phosphatidylethanolamine biosynthesis pathways. In the visualization, all enzymes that are dark green in colour are membrane-localized. The first pathway synthesizes phosphatidylethanolamine from ethanolamine via the Kennedy pathway. First, the cytosol-localized enzyme choline/ethanolamine kinase catalyzes the conversion of choline into phosphocholine. Second, choline-phosphate cytidylyltransferase, localized to the endoplasmic reticulum membrane, catalyzes the conversion of phosphocholine to CDP-choline. Last, choline/ethanolaminephosphotransferase catalyzes phosphatidylcholine biosynthesis from CDP-choline. It requires either magnesium or manganese ions as cofactors. Phosphatidylethanolamine is also synthesized from phosphatidylserine at the mitochondrial inner membrane by phosphatidylserine decarboxylase. Phosphatidylserine, itself, is synthesized using a base-exchange reaction with phosphatidylcholine. This reaction is catalyzed by phosphatidylserine synthase which is located in the endoplasmic reticulum membrane.

Reactions:
1. Ethanolamine + Adenosine triphosphate => Adenosine diphosphate + Hydrogen Ion + O-Phosphoethanolamine; enzyme: Choline kinase alpha (CHKA); EC 2.7.1.82
2. Cytidine triphosphate + O-Phosphoethanolamine => CDP-Ethanolamine + Pyrophosphate; enzyme: Ethanolamine-phosphate cytidylyltransferase (PCYT2); EC 2.7.7.14
3. CDP-Ethanolamine + DG(9D3/9M5/0:0) => Cytidine monophosphate + PE(9D3/9M5); enzyme: Choline/ethanolaminephosphotransferase 1 (CEPT1)
4. L-Serine + PC(9D3/9M5) => Choline + PS(9D3/9M5); enzyme: Phosphatidylserine synthase 1 (PTDSS1); EC 2.7.8.-
5. PS(9D3/9M5) => PE(9D3/9M5) + Carbon dioxide; enzyme: Phosphatidylserine decarboxylase proenzyme (PISD)

Linked pathways:
Phosphatidylcholine Biosynthesis via PC(9D3/9M5)

Proteins:
Phosphatidylserine synthase 1 (PTDSS1, P48651); Phosphatidylserine decarboxylase proenzyme (PISD, Q9UG56); Ethanolamine-phosphate cytidylyltransferase (PCYT2, Q99447); Choline/ethanolaminephosphotransferase 1 (CEPT1, Q9Y6K0); Choline kinase alpha (CHKA, P35790)

Metabolites:
Adenosine diphosphate; Adenosine triphosphate; CDP-Ethanolamine; Carbon dioxide; Choline; Cytidine monophosphate; Cytidine triphosphate; DG(9D3/9M5/0:0); Ethanolamine; Hydrogen Ion; L-Serine; O-Phosphoethanolamine; PC(9D3/9M5); PE(9D3/9M5); PS(9D3/9M5); Pyrophosphate

References:
PMID 22791820, PMID 10893425, PMID 19915674, PMID 1618328, PMID 16554811, PMID 15489334, PMID 9083101, PMID 14702039